# Trp_leader regulon

Organism: Erwinia amylovora ATCC 49946
Source: RegPrecise 3
Regulator type: RNA regulatory element
Size: 6 genes in 1 operons
Method: comparative genomics reconstruction; positions are relative to the first gene's start codon

Regulated operons:
- trpE-trpG-trpD-trpC-trpB-trpA. Element: CTGGCTGGTGGCGCA... at -120 (score 45.6). Genes: trpE (EAM_1877): Anthranilate synthase, aminase component (EC 4.1.3.27); trpG (EAM_1878): anthranilate synthase component II (Glutamine amidotransferase); trpD (EAM_1879): Anthranilate synthase, amidotransferase component (EC 4.1.3.27) / Anthranilate phosphoribosyltransferase (EC 2.4.2.18) # TrpAb/TrpB; trpC (EAM_1880): Indole-3-glycerol phosphate synthase (EC 4.1.1.48) / Phosphoribosylanthranilate isomerase (EC 5.3.1.24); trpB (EAM_1881): Tryptophan synthase beta chain (EC 4.2.1.20); trpA (EAM_1882): Tryptophan synthase alpha chain (EC 4.2.1.20).

Biological process: Tryptophan biosynthesis
Regulator family: RF00513
Regulog: Trp_leader - Enterobacteriales
